Regulator: BRIP1
Type: protein
Organism: Homo sapiens
Identifier: Q9BX63
Protein name: Fanconi anemia group J protein

Targets:
1. BRIP1 stabilizes BLM by binding. PMID 21240188
2. BRIP1 up-regulates the activity of BRCA1 by binding. PMID 11301010
3. BRIP1 is a component of BRCA1-B complex (complex). PMID 25400280